4-fluoro-2-(4-(4-(2-hydroxypropan-2-yl)pyrrolidin-3-ylamino)-6,7-dimethoxyquinazolin-2-yl)phenol
organism not stated, Comparative Toxicogenomics Database, MeSH C556313

4-fluoro-2-(4-(4-(2-hydroxypropan-2-yl)pyrrolidin-3-ylamino)-6,7-dimethoxyquinazolin-2-yl)phenol results in decreased activity of protein:
- MARK3 (PMID 21186793)
